Disease: Congenital pulmonary alveolar proteinosis
KEGG disease H01122
Also called: Pulmonary surfactant metabolism dysfunction
Category: Respiratory system disease

Congenital pulmonary alveolar proteinosis is also known as pulmonary surfactant metabolism dysfunction (SMDP). It is caused by one of the three different genes associated with surfactant metabolism in type II epithelial cells and characterized by respiratory distress after birth. Congenital PAP is also associated with mutations in CSF2RA and CSF2RB genes, encoding alpha and beta chains of the GM-CSF receptor.

## Genes
  (SMDP1) SFTPB (surfactant protein B)
  (SMDP2) SFTPC (surfactant protein C)
  (SMDP3) ABCA3 (ATP binding cassette subfamily A member 3)
  (SMDP4) CSF2RA (colony stimulating factor 2 receptor subunit alpha)
  (SMDP5) CSF2RB (colony stimulating factor 2 receptor subunit beta)

## Pathways
  Cytokine-cytokine receptor interaction (hsa04060)
  JAK-STAT signaling pathway (hsa04630)

## Networks
  JAK-STAT signaling (nt06518)

## Parent group
  Pulmonary alveolar proteinosis

## Classification
  Human diseases in ICD-11 classification > 12 Diseases of the respiratory system > Respiratory diseases principally affecting the lung interstitium > CB04  Primary interstitial lung diseases specific to infancy or childhood
  Pathway-based classification of diseases > Signal transduction > nt06518  JAK-STAT signaling

## Comment
  A similar but histopathologically distinct disorder of surfactant homeostasis can occur with mutations for the genes encoding surfactant proteins B or C [DS:H00217].

## Cross-references
  ICD-11: CB04.31
  MeSH: D011649
  OMIM: 265120 610913 610921 300770 614370

## References
  Borie R et al. Pulmonary alveolar proteinosis. Eur Respir Rev 20:98-107 (2011) PMID:21632797 [description, gene]
  Martinez-Moczygemba M and Huston DP. Immune dysregulation in the pathogenesis of pulmonary alveolar proteinosis. Curr Allergy Asthma Rep 10:320-5 (2010) PMID:20623372 [description, gene, environmental factor, comment]
  Staegemann G. [The new extension of the Klinik und Poliklinik fur Stomatologie of the Carl Gustav Carus Medical Academy in Dresden]. Dtsch Stomatol 16:207-15 (1966) PMID:5218289
  Khan A and Agarwal R. Pulmonary alveolar proteinosis. Respir Care 56:1016-28 (2011) PMID:21632797 [description, gene]
  Nogee LM et al. A mutation in the surfactant protein B gene responsible for fatal neonatal respiratory disease in multiple kindreds. J Clin Invest 93:1860-3 (1994) PMID:8163685 [SMDP1]
  Nogee LM et al. A mutation in the surfactant protein C gene associated with familial interstitial lung disease. N Engl J Med 344:573-9 (2001) PMID:11207353 [SMDP2]
  Shulenin S et al. ABCA3 gene mutations in newborns with fatal surfactant deficiency. N Engl J Med 350:1296-303 (2004) PMID:15044640 [SMDP3]
  Martinez-Moczygemba M et al. Pulmonary alveolar proteinosis caused by deletion of the GM-CSFRalpha gene in the X chromosome pseudoautosomal region 1. J Exp Med 205:2711-6 (2008) PMID:18955567 [SMDP4]
  Tanaka T et al. Adult-onset hereditary pulmonary alveolar proteinosis caused by a single-base deletion in CSF2RB. J Med Genet 48:205-9 (2011) PMID:21075760 [SMDP5]
